Pathway: Virion - Flavivirus and Alphavirus - Homo sapiens (human)
KEGG pathway hsa03264
Organism: Homo sapiens (human) (Eukaryotes > Animals > Mammals > Primates)
Class: Genetic Information Processing > Information processing in viruses

## Genes
- CLEC4M (10332): C-type lectin domain family 4 member M [K06563]
- HAVCR1 (26762): hepatitis A virus cellular receptor 1 [K20413]
- CD209 (30835): CD209 molecule [K06563]
- PHB1 (5245): prohibitin 1 [K17080]
- MXRA8 (54587): matrix remodeling associated 8 [K24402]
- TYRO3 (7301): TYRO3 protein tyrosine kinase [K05116; EC 2.7.10.1]
